Negative regulation of FGFR1 signaling

Organism: Homo sapiens
Source: Reactome R-HSA-5654726

Part of: Signaling by FGFR1
Contains the pathways:
- Spry regulation of FGF signaling

Once activated, the FGFR signaling pathway is regulated by numerous negative feedback mechanisms. These include downregulation of receptors through CBL-mediated ubiquitination and endocytosis, ERK-mediated inhibition of FRS2-tyrosine phosphorylation and the attenuation of ERK signaling through the action of dual-specificity phosphatases, IL17RD/SEF, Sprouty and Spred proteins. A number of these inhibitors are themselves transcriptional targets of the activated FGFR pathway.
References, PMID: 11997436, 20940169, 18452557, 12815057

Steps, following the curated links (steps without a link are placed after those that make their inputs):

1. p-CBL:GRB2 binds p-FRS2:activated FGFR1
The ubiquitin ligase CBL exists in a complex with GRB2 and is recruited to tyrosine-phosphorylated FRS2 after FGF stimulation. In addition to promoting the ubiquitination, endocytosis, and degradation of the activated receptor complex, recruitment of the p-CBL:GRB2 complex seems to attenuate FGFR signaling by competing with GRB2:SOS1 for binding to the direct GRB2-binding sites on p-FRS2.
Reaction: Activated FGFR1:p-FRS2:p-PTPN11 [plasma membrane] + p-Y371-CBL:GRB2 [cytosol] → Activated FGFR1:p-FRS2:p-PTPN11:p-CBL:GRB2 [plasma membrane]
Where:
  Activated FGFR1:p-FRS2:p-PTPN11 = complex of Activated FGFR1:p-FRS2, p-Y542,Y580-PTPN11
  Activated FGFR1:p-FRS2 = complex of Activated FGFR1, p-6Y-FRS2(1-508)
  Activated FGFR1 = any of Activated FGFR1b homodimer, Activated FGFR1c homodimer, Activated FGFR1c bound to FGF23:Klotho
  Activated FGFR1b homodimer = complex of HS, p-8Y-FGFR1b dimer, 2 FGFR1b-binding FGFs
  HS = heparan sulfate
  p-8Y-FGFR1b dimer = complex of 2 p-8Y-FGFR1b
  p-8Y-FGFR1b: with O4'-phospho-L-tyrosine at 463, O4'-phospho-L-tyrosine at 583, O4'-phospho-L-tyrosine at 585, O4'-phospho-L-tyrosine at 653, O4'-phospho-L-tyrosine at 654, O4'-phospho-L-tyrosine at 730, O4'-phospho-L-tyrosine at 766, O4'-phospho-L-tyrosine at 776
  FGFR1b-binding FGFs = any of FGF1, FGF2(143-288), FGF3, FGF10, FGF22
  Activated FGFR1c homodimer = complex of 2 FGFR1c-binding FGFs, HS, 2 p-8Y-FGFR1c
  FGFR1c-binding FGFs = any of FGF1, FGF2(143-288), FGF4, FGF5-1, FGF6, FGF8-1, FGF9, FGF17-1, FGF20, GalNAc-T178-FGF23(25-251)
  GalNAc-T178-FGF23(25-251): with O-(N-acetylamino)galactosyl-L-threonine at 178
  p-8Y-FGFR1c: with O4'-phospho-L-tyrosine at 463, O4'-phospho-L-tyrosine at 583, O4'-phospho-L-tyrosine at 585, O4'-phospho-L-tyrosine at 653, O4'-phospho-L-tyrosine at 654, O4'-phospho-L-tyrosine at 730, O4'-phospho-L-tyrosine at 766, O4'-phospho-L-tyrosine at 776
  Activated FGFR1c bound to FGF23:Klotho = complex of 2 Klotho bound to FGF23, HS, 2 p-8Y-FGFR1c
  Klotho bound to FGF23 = complex of FGF23(25-251), Klotho homodimer
  Klotho homodimer = complex of 2 Klotho
  Klotho = any of Membrane-bound Klotho homodimer, Secreted Klotho homodimer
  Membrane-bound Klotho homodimer = complex of 2 KL-1
  Secreted Klotho homodimer = complex of 2 KL-2
  p-6Y-FRS2(1-508): with O4'-phospho-L-tyrosine at 436, O4'-phospho-L-tyrosine at 196, O4'-phospho-L-tyrosine at 306, O4'-phospho-L-tyrosine at 349, O4'-phospho-L-tyrosine at 392, O4'-phospho-L-tyrosine at 471
  p-Y542,Y580-PTPN11: with O4'-phospho-L-tyrosine at 542, O4'-phospho-L-tyrosine at 580
  p-Y371-CBL:GRB2 = complex of p-Y371-CBL, GRB2-1
  p-Y371-CBL: with O4'-phospho-L-tyrosine at 371
  Activated FGFR1:p-FRS2:p-PTPN11:p-CBL:GRB2 = complex of Activated FGFR1:p-FRS2:p-PTPN11, p-Y371-CBL:GRB2
References, PMID: 11997436
Follows, from another pathway: Activated FGFR1:p-FRS phosphorylates PPTN11 (in FRS-mediated FGFR1 signaling)
Next: step 2

2. CBL ubiquitinates FRS2 and FGFR1
Grb2 bound to tyrosine phosphorylated FRS2 forms a ternary complex with Cbl through the binding of the SH3 domains of Grb2 to a proline rich region in Cbl. Grb2-mediated recruitment of Cbl results in ubiquitination of FGFR and FRS2. Cbl is a multidomain protein that posses an intrinsic ubiquitin ligase activity and also functions as a platform for recruitment of a variety of signaling proteins. Multiple mechanisms appear to be required for downregulation of FGFR, as internalization of the receptor is reduced but not abolished if recruitment of CBL to FRS2 is compromised by mutation of GRB2-binding sites.
Reaction: Activated FGFR1:p-FRS2:p-PTPN11:p-CBL:GRB2 [plasma membrane] + ubiquitin [cytosol] → Ub-Activated FGFR1 complex:Ub-p-FRS2 [plasma membrane]
Catalysed by: Activated FGFR1:p-FRS2:p-PTPN11:p-CBL:GRB2 [plasma membrane], ubiquitin protein ligase activity (EC 2.3.2.-)
Where:
  ubiquitin = any of RPS27A(1-76), UBA52(1-76), UBB(1-76), UBB(77-152), UBB(153-228), UBC(1-76), UBC(77-152), UBC(153-228), UBC(229-304), UBC(305-380), UBC(381-456), UBC(457-532), UBC(533-608), UBC(609-684)
  Ub-Activated FGFR1 complex:Ub-p-FRS2 = complex of Activated FGFR1:p-FRS2:p-PTPN11:p-CBL:GRB2, ubiquitin
References, PMID: 11997436, 12815057

3. KAL1 binds FGFR1c
KAL1 is an extracellular matrix-associated protein that modulates signaling by FGFR1c. Mutations in the KAL1 gene are associated with Kallman syndrome, a genetic disorder characterized by olfactory bulb dysgenesis and hypogonadotrophic hypogonadism (Dode et al, 2003; Pitteloud et al, 2006; reviewed in Hu and Bouloux, 2010). KAL1 has been shown to interact with both FGFR1c and with heparan sulfate, with opposing effects on downstream signaling. Preformation of an FGFR1c:KAL1 complex inhibits the association of FGF ligand with the complex and subsequent receptor dimerization and in this way negatively regulates FGFR1c ligand-dependent signaling. In contrast, preformation of a KAL1:heparan sulfate complex promotes stable FGF ligand:receptor interaction thereby enhancing FGFR1c signal transduction (Hu et al, 2009; Hu et al, 2004; Soussi-Yanicostas et al, 1998).
KAL1 consists of an N-terminal cysteine rich domain, a whey acidic protein-like (WAP) domain, four fibronectin III (FnIII) repeats and a C-terminal histidine rich region. The N-terminal cysteine rich region, the WAP domain and the first FnIII domain contribute to the interaction with the D2 and D3 Ig-like domains of FGFR1c. D1 and the acid box of the receptor inhibit the interaction with KAL1 in a manner analogous to the inhibition of FGF binding (Hu et al, 2009). Consistent with this, missense mutations in D1 and the acid box that affect the interaction with KAL1 have been identified in patients with Kallmann syndrome (Dode and Hardelin, 2009). Similarly, loss-of function mutations in the FnIII domain of KAL1 that disrupt the interaction with FGFR1c have also been characterized (Hu et al, 2009; Robertson et al, 2001; Gonzalez-Martinez et al 2004; Oliviera et al, 2001).
Reaction: KAL (ANOS1) [extracellular region] + FGFR1-1 [plasma membrane] → FGFR1c:KAL1 [plasma membrane]
Where:
  FGFR1c:KAL1 = complex of KAL (ANOS1), FGFR1-1
References, PMID: 15324302, 15548653, 19696444, 11463336, 20117945, 11297579, 16764984, 12627230, 9730987, 18985070

4. Activated ERK1/2 threonine-phosphorylates FGFR1-associated FRS2
FRS2 has 8 canonical MAPK phosphorylation sites which are phosphorylated by activated ERK1/2 after FGF stimulation. Phosphorylation of these 8 threonine residues counteracts the activating effect of tyrosine phosphorylation of FRS2, although the exact mechanism for this negative regulation is not known. Expression of a version of FRS2 in which the 8 threonine residues are mutated to valine results in enhanced tyrosine phosphorylation of FRS2, enhanced GRB2-SOS1 recruitment and a more sustained MAPK response. The 8 threonine residues are not conserved in FRS3; as a result, signaling through FRS3 complexes do not appear to be subject to this downregulation.
Reaction: Activated FGFR1:FRS2 [plasma membrane] + 8 ATP [cytosol] → Activated FGFR1:p-8T-FRS2 [plasma membrane] + 8 ADP [cytosol]
Catalysed by: p-ERK dimer [cytosol], MAP kinase activity (EC 2.7.11.24)
Where:
  Activated FGFR1:FRS2 = complex of FRS2, Activated FGFR1
  Activated FGFR1:p-8T-FRS2 = complex of p-8T-FRS2, Activated FGFR1
  p-8T-FRS2: with O-phospho-L-threonine at 132, O-phospho-L-threonine at 135, O-phospho-L-threonine at 138, O-phospho-L-threonine at 376, O-phospho-L-threonine at 452, O-phospho-L-threonine at 455, O-phospho-L-threonine at 458, O-phospho-L-threonine at 463
  p-ERK dimer = any of phospho-ERK-1 dimer, p-T185,Y187 MAPK1 dimer
  phospho-ERK-1 dimer = complex of 2 p-T202,Y204-MAPK3
  p-T202,Y204-MAPK3: with O-phospho-L-threonine at 202, O4'-phospho-L-tyrosine at 204
  p-T185,Y187 MAPK1 dimer = complex of 2 p-T185,Y187-MAPK1
  p-T185,Y187-MAPK1: with O-phospho-L-threonine at 185, O4'-phospho-L-tyrosine at 187
References, PMID: 19652666, 18452557, 12419216, 12974390
Follows, from another pathway: p-T,Y MAPKs dimerize (in Frs2-mediated activation)

Genes (sub-pathways included) (33): ANOS1, BRAF, CBL, FGF1, FGF10, FGF17, FGF2, FGF20, FGF22, FGF23, FGF3, FGF4, FGF5, FGF6, FGF8, FGF9, FGFR1, FRS2, GRB2, KL, MAPK1, MAPK3, MKNK1, PPP2CA, PPP2CB, PPP2R1A, PTPN11, RPS27A, SPRY2, SRC, UBA52, UBB, UBC